HexR regulon
Klebsiella pneumoniae subsp. pneumoniae MGH 78578, RegPrecise 3

Biological process: Central carbohydrate metabolism
Effector: 2-keto-3-deoxy-6-phosphogluconate
Regulator family: RpiR
Regulator locus tag: KPN_02368
Regulog: HexR - Enterobacteriales
Regulator type: Transcription factor
Regulation mode: repressor
Size: 4 genes in 4 operons
Method: comparative genomics reconstruction; positions are relative to the first gene's start codon

Regulated operons:
Operon hexR
  Site: TTGTAATTTTCTTACAC at -292 (score 5.6)
  hexR (KPN_02368): Central carbohydrate metabolism transcription regulator HexR, RpiR family
Operon pckA
  Site: ACGTAATTTAATTTCAG at -259 (score 4.9)
  pckA (KPN_03773): Phosphoenolpyruvate carboxykinase [ATP] (EC 4.1.1.49)
Operon ybfA
  Site: TCGTAACTAATTTACGT at -159 (score 4.6)
  ybfA (KPN_00718): Putative exported protein
Operon zwf
  Site: GTGTAAGAAAATTACAA at -62 (score 5.6)
  zwf (KPN_02367): Glucose-6-phosphate 1-dehydrogenase (EC 1.1.1.49)
